Pathway: tRNA-queuosine biosynthesis
Organism: Burkholderia pseudomallei (strain 1106a)

Class: tRNA modification

Member: S-adenosylmethionine:tRNA ribosyltransferase-isomerase, gene queA (BURPS1106A_3360), UniProt A3NZ26, EC 2.4.99.17
  7-aminomethyl-7-carbaguanosine(34) in tRNA + S-adenosyl-L-methionine = epoxyqueuosine(34) in tRNA + adenine + L-methionine + 2 H(+) [RHEA:32155]
  Location: Cytoplasm
  Evidence for the pathway: by sequence model
Member: NADPH-dependent 7-cyano-7-deazaguanine reductase, gene queF (BURPS1106A_0676), UniProt A3NRI7, EC 1.7.1.13
  7-aminomethyl-7-carbaguanine + 2 NADP(+) = 7-cyano-7-carbaguanine + 2 NADPH + 3 H(+) [RHEA:13409]
  Location: Cytoplasm
  Evidence for the pathway: by sequence model
